MNXR169605: 3-oxo-5alpha-steroid 4-dehydrogenase (acceptor)

Reaction: AH2 + androsta-1,4-diene-3,17-dione = 5alpha-androst-1-ene-3,17-dione + A
Not balanced or not checked.
Compounds:
- AH2 (MNXM1105763; chebi:17499), H4*, charge 0, SMILES [H][*]([H])([H])[H]
- androsta-1,4-diene-3,17-dione (MNXM3538; chebi:40799), C19H24O2, charge 0, SMILES C[C@]12C=CC(=O)C=C1CC[C@@H]1[C@@H]2CC[C@]2(C)C(=O)CC[C@@H]12
- 5alpha-androst-1-ene-3,17-dione (MNXM162638; chebi:133930), C19H26O2, charge 0, SMILES C[C@]12C=CC(=O)C[C@@H]1CC[C@@H]1[C@@H]2CC[C@]2(C)C(=O)CC[C@@H]12
- A (MNXM35; chebi:13193), H4*, charge 0, SMILES [H][*]([H])([H])[H]
EC numbers: 1.3.99.5 (3-oxo-5alpha-steroid 4-dehydrogenase (acceptor))

The same reaction in each source database:
- Rhea 51060: 5alpha-androst-1-ene-3,17-dione + A = androsta-1,4-diene-3,17-dione + AH2
